Relations of Homo sapiens SLC6A4 in PhosphoSitePlus, through Pathway Commons

SLC6A4 has its phosphorylation controlled by CAMK2A [PMID 24450286]; GSK3B [PMID 32797733]; MAPK1 [PMID 19270731, 24450286]; MAPK14 [PMID 19270731, 24450286]; MAPK3 [PMID 19270731, 24450286]; MAPK9 [PMID 19270731, 24450286]; PRKCA [PMID 24450286]; PRKG1 [PMID 16112691, 17310063, 17913921, 22942288, 24450286, 27140629 and 1 more]; SRC [PMID 21992875].